DUMP biosynthesis in Halobacterium salinarum (strain ATCC 29341 / DSM 671 / R1)

Class: Pyrimidine metabolism

Sub-pathway: dUMP from dCTP
Step 1 of 1: dCTP deaminase, dUMP-forming, gene dcd (OE_1384F), UniProt B0R2Y7, EC 3.5.4.30
  dCTP + 2 H2O = dUMP + NH4(+) + diphosphate [RHEA:19205]
  Function: Bifunctional enzyme that catalyzes both the deamination of dCTP to dUTP and the hydrolysis of dUTP to dUMP without releasing the toxic dUTP intermediate.
  Evidence for the pathway: by sequence model

Sub-pathway: dUMP from dCTP (dUTP route)
Step 2 of 2: Probable deoxyuridine 5'-triphosphate nucleotidohydrolase, gene dut (OE_4610R), UniProt B0R858, EC 3.6.1.23
  dUTP + H2O = dUMP + diphosphate + H(+) [RHEA:10248]
  Evidence for the pathway: by sequence model
